Inhibition of ALKBH5 RNA demethylase activity by sumoylation in response to reactive oxygen species (Human)
Organism: Homo sapiens
Type: Gene Ontology causal activity model

Activities:
1. SUMO-specific endopeptidase activity, enabled by SENP1 [PMID 34048572]
   input: ALKBH5 [PMID 34048572]
   part of: regulation of mRNA stability [PMID 34048572]
   directly positively regulates (+) step 5 (ALKBH5 mRNA N6-methyladenosine dioxygenase activity) [PMID 34048572]

2. protein serine/threonine kinase activity, enabled by MAPK8 [PMID 34048572]
   input: ALKBH5 [PMID 34048572]
   part of: cellular response to reactive oxygen species [PMID 34048572]
   provides input for step 4 (PIAS4 SUMO ligase activity) [PMID 34048572]

3. protein serine/threonine kinase activity, enabled by MAPK9 [PMID 34048572]
   input: ALKBH5 [PMID 34048572]
   part of: cellular response to reactive oxygen species [PMID 34048572]
   provides input for step 4 (PIAS4 SUMO ligase activity) [PMID 34048572]

4. SUMO ligase activity, enabled by PIAS4 [PMID 34048572]
   input: ALKBH5 [PMID 34048572]
   part of: regulation of mRNA stability [PMID 34048572]
   directly negatively regulates (-) step 5 (ALKBH5 mRNA N6-methyladenosine dioxygenase activity) [PMID 34048572]

5. mRNA N6-methyladenosine dioxygenase activity, enabled by ALKBH5 [PMID 34048572]
   occurs in: nuclear speck [PMID 23177736]
   part of: mRNA destabilization [PMID 34048572]

Gene products: ALKBH5, MAPK8, MAPK9, PIAS4, SENP1